EC 5.6.1.6: channel-conductance-controlling ATPase (BRENDA) (part 2 of 7)
Substrates and products in Homo sapiens: ATP + H2O + closed Cl- channel -> ADP + phosphate + open Cl- channel (chloride channel) [Bradbury 1999, Sugita 1998, Sheppard 1999, Schwiebert 1999, Weinreich 1999, Illek 1998, Seibert 1999, Bear 1997, Naren 2000, Naren 1998, Chen 1996, Tusnady 1997, Price 1996, Quinton 1992, Van Kuijck 1996, Kleizen 2000]; ATP + H2O + closed Cl- channel -> ADP + phosphate + open Cl- channel (the chloride channel is regulated by phosphorylation of the R domain and ATP hydrolysis at two nucleotide binding domains) [Bradbury 1999]; ATP + H2O + closed Cl- channel -> ADP + phosphate + open Cl- channel (CFTR is a multiion-pore) [Sheppard 1999]; ATP + H2O + closed Cl- channel -> ADP + phosphate + open Cl- channel (dysfunction of CFTR causes the genetic disease cystic fibrosis) [Sheppard 1999, Schwiebert 1999]; ATP + H2O + closed Cl- channel -> ADP + phosphate + open Cl- channel (transport of Cl-, I-, and with lower efficiency Br- and F-) [Sheppard 1999]; ATP + H2O + closed Cl- channel -> ADP + phosphate + open Cl- channel (sequence differences in the first membrane-spanning domains in human and Xenopus sp. are responsible for the differences in the permeation properties of human and Xenopus CFTR, the first extracellular loop influences channel gating) [Price 1996]; ATP + H2O + closed Cl- channel -> ADP + phosphate + open Cl- channel (the NBF1+R segment (nucleotide binding domain 1 and regulatory domain) has the capacity to catalyze ATP hydrolysis in the absence of a fusion partner) [Annereau 2003]; ATP + H2O + closed Cl- channel -> ADP + phosphate + open Cl- channel (protein kinase A phosphorylates a group of R-domain serine residues in nucleotide binding domain 1. This causes the fusion protein to dimerize, to exhibit cooperative ATP binding and hydrolysis, and to be subject to regulation by nucleotide binding domain 2) [Howell 2004]; ATP + H2O + closed Cl- channel -> ADP + phosphate + open Cl- channel [Ramjeesingh 2001, Ketchum 2004, Vergani 2003, Rosenberg 2004, Csanady 2005b, Wellhauser 2009, Jordan 2008, Galfre 2012]; ATP + H2O + closed Cl- channel -> ADP + phosphate + open Cl- channel (ATP in form of MgATP2-) [Ketchum 2004]; GTP + H2O + closed Cl- channel -> GDP + phosphate + open Cl- channel [Rosenberg 2004, Wang 2018]; the isolated nucleotide-binding domains exhibit adenylate kinase activity, while the full-length purified and reconstituted protein functions as a ATPase [Ramjeesingh 2008]; CFTR protein channel requires phosphorylation by PKA before they can be opened by ATP, close upon ATP removal, and are activated half-maximally by 0.05 mM ATP [Mense 2006]
Substrates and products in Homo sapiens: ATP + H2O + closed Cl- channel -> ADP + phosphate + open Cl- channel (ATP binding induces a modest conformational change in the sixth transmembrane segment, and this conformational change is coupled to the gating mechanism that regulates ion conduction) [Beck 2008]; ATP + H2O + closed Cl- channel -> ADP + phosphate + open Cl- channel (Mg2+-dependent ATP occlusion at the first nucleotide-binding domain, NBD1, of CFTR does not require the second, NBD2. ATP binding to the first and second NBDs of CFTR are bivalent-cation-independent and -dependent steps, respectively) [Aleksandrov 2008]; the enzyme performs Cl- conductance [Sun 2008]; ATP + H2O + closed Cl- channel -> ADP + phosphate + open Cl- channel (stable binding of ATP at nucleotide binding site NBD1 and binding and hydrolysis of ATP at NBD2, together with R domain phosphorylation, may alter allosteric interactions between these domains and impact the channel gating cycle) [He 2008]; the enzyme shows ATPase and chloride channel activities [Segal 2008]; ATP + H2O + closed Cl- channel -> ADP + phosphate + open Cl- channel (the Walker A and the Walker B motifs together with the signature sequence LSGGQ form the ATP-binding pocket upon dimerization of the two nucleotide-binding domains in a head-to-tail configuration) [Wang 2009]; ATP + H2O + closed Cl- channel -> ADP + phosphate + open Cl- channel (binding mode of ATP in the CFTR nucleotide-binding domain NBD1-NBD2 dimer: residue W401 of NBD1 forms ring-ring stacking with the adenine ring of ATP, residues at the NBD2 site that exhibit hydrogen bonding with the second ATP molecule include G1247, S1248, K1250, S1251, T1252 of the Walker A motif of NBD2, Q1291 of the Q-loop of NBD2, T547, S549, and G551 of the signature motif of NBD1. D1370 and E1371 of the Walker B of NBD2 coordinate MgATP, while Y1219 of NBD2 coordinates the adenine ring of ATP through ring-ring stacking) [Huang 2009]; ATP + H2O + closed Cl- channel -> ADP + phosphate + open Cl- channel (binding mode of ATP in the CFTR nucleotide-binding domain NBD1-NBD2 dimer, organisation of the ATP-binding sites in CFTR involving Walker A and B motifs, and the signature sequence LSGGQ, and conformational changes of the CFTR Cl- channel during channel gating, overview) [Hwang 2009]; mechanism of action of small molecules that modulate CFTR channel gating [Hwang 2009]; ATP + H2O + closed Cl- channel -> ADP + phosphate + open Cl- channel (ATP binding, at one or both nucleotide binding sites, occurs on closed channels and is required for channel opening. ATP binds to partial binding sites on the surface of the two nucleotide binding sites, NBDs, which then associate to form a NBD dimer, with complete composite catalytic sites now buried at the interface. After ATP binding, formation of a tight NBD1/NBD2 dimer is coupled to conformational changes in the transmembrane domains opening the diffusion pathway for anions. Hydrolysis at the consensus site allows fast channel closure, controlled by NBD dimerization, overview) [Muallem 2009]
Substrates and products in Homo sapiens: an ATPase cycle involving formation and dissociation of tight nucleotide binding dimers drives the cyclical conformational changes in the transmembrane domains resulting in uphill allocrite transport, via ATP binding, tight NBD dimerization, hydrolysis, loss of the gamma-phosphate, and opening of the NBD-NBD interface [Muallem 2009]; a stable binding of ATP to NBD2 is required forthe normal, fast gating cycle of CFTR channel, and instability of ATP binding frequently halts the CFTR gating cycle in the open state presumably through a slowdown of ATP hydrolysis at NBD2 [Shimizu 2010]; in the presence of ATP and physiologically relevant concentrations of AMP, the enzyme exhibits adenylate kinase activity, converting ATP and AMP into 2 ADP and vice versa. The interaction of nucleotide triphosphate with the enzyme at ATP-binding site 2 is required for this activity. ATP and AMP interact with separate binding sites but mutually influence their interaction with the ABC adenylate kinase CFTR, the active center of the adenylate kinase comprises ATP-binding site 2 [Randak 2013]; ATP + H2O + closed Cl- channel -> ADP + phosphate + open Cl- channel (ATP binding gates open enzyme CFTR by an allosteric mechanism, ATP binding biases the equilibrium toward the CFTR open state but is not absolutely required for channel opening) [Wei 2014]; ATP + H2O + closed Cl- channel -> ADP + phosphate + open Cl- channel (using inside-out membrane patches from HeLa cells recombinantly and transiently expressing either wild-type or mutant enzyme CFTR) [Dong 2015]; 5-methyl-dCTP + H2O + closed Cl- channel -> 5-methyl-dCDP + phosphate + open Cl- channel [Wang 2018]; 7-methyl-GTP + H2O + closed Cl- channel -> 7-methyl-GDP + phosphate + open Cl- channel [Wang 2018]; CTP + H2O + closed Cl- channel -> CDP + phosphate + open Cl- channel [Wang 2018]; dATP + H2O + closed Cl- channel -> dADP + phosphate + open Cl- channel [Wang 2018]; dCTP + H2O + closed Cl- channel -> dCDP + phosphate + open Cl- channel [Wang 2018]; dGTP + H2O + closed Cl- channel -> dGDP + phosphate + open Cl- channel [Wang 2018]; dTTP + H2O + closed Cl- channel -> dTDP + phosphate + open Cl- channel [Wang 2018]; dUTP + H2O + closed Cl- channel -> dUDP + phosphate + open Cl- channel [Wang 2018]; TTP + H2O + closed Cl- channel -> TDP + phosphate + open Cl- channel [Wang 2018]; UTP + H2O + closed Cl- channel -> UDP + phosphate + open Cl- channel [Wang 2018]
Metals and ions in Homo sapiens: Co2+ (best divalent metal activator) [Annereau 2003]; Mg2+ (activates) [Annereau 2003]; Mn2+ (activates) [Annereau 2003]; anions bind inside the Cl-channel pore, the pore discriminates between anions [Linsdell 2006]; Mg2+ [Csanady 2005b, Mio 2008, Wellhauser 2009, Muallem 2009]; Mg2+ (dependent on) [Aleksandrov 2008, Sun 2008]; Mg2+ (required) [Fatehi 2008, Randak 2013, Dong 2015, Lin 2014, Wang 2018]; Cd2+ (coordinated by residues G551, S549, and L548. Highly activating the chloride channel activity of CFTR mutant G551D in absence of ATP, but not of wild-type CFTR or mutant G551A) [Wang 2009]; Mg2+ (1.5 mM used in assay conditions) [Hildebrandt 2017]; external Zn2+ is without any effect on wild type enzyme activity [Wang 2016]
Activators (+) in Homo sapiens: phosphorylation dependent and nucleotide-hydrolysis dependent gating of CFTR is directly involved in gating of an associated ATP channel [Sugita 1998]; BeF3 (amount of Cl- currents is less than 30% that of the wild-type CFTR) [Sheppard 1999]; diphosphate (amount of Cl- currents is less than 30% that of the wild-type CFTR) [Sheppard 1999]; activation of the cAMP-dependent protein kinase causes the phosphorylation of multiple serine residues within the R domain of CFTR. Once the R domain is phosphorylated, channel gating is regulated by a cycle of ATP hydrolysis at the nucleotide-binding domains. Finally, protein phosphatases dephosphorylate the R domain and return the channel to its quiescent state [Sheppard 1999]; VO43- (prolongs the duration of the burst of channel activity) [Sheppard 1999]; 1,3-diallyl-8-cyclohexylxanthine [Illek 1998]; 3-isobutyl-1-methylxanthine (activates) [Illek 1998]; 8-cyclopentyl-1,3-dipropylxanthine (activates prephosphorylated CFTR by binding directly to CFTR) [Illek 1998]; genistein (activates prephosphorylated CFTR by binding directly to CFTR, higher concentrations inhibit) [Illek 1998]; milrinone stimulates CFTR by raising cAMP concentration [Illek 1998]; NS-004 (activates prephosphorylated CFTR by binding directly to CFTR) [Illek 1998]; cAMP (activates) [Price 1996, Van Kuijck 1996, Kleizen 2000]; 1,10-phenanthroline [Galietta 2004]; benzimidazolone compounds [Galietta 2004]; benzoquinolizinium compounds [Galietta 2004]; flavonoid [Galietta 2004]; fluorescein derivative [Galietta 2004]; xanthine [Galietta 2004]; phosphatidylinositol 4,5-bisphosphate (activation of CTFR, which results in ATP responsiveness, AtP opens nonphosphorylated CTFR after application of phosphatidylinositol 4,5-bisphosphate) [Himmel 2004]; 3-isobutyl-1-methylxanthine (CFTR activation, together with forskolin) [Yan 2004]; forskolin (CFTR activation, together with 3-isobutyl-1-methylxanthine) [Yan 2004]; forskolin (stimulates Cl- currents) [Fischer 2004]; ATP (half-maximal activation by 0.05 mM) [Mense 2006]; 2-(pyridin-4-yl)-4H-benzo[h]chromen-4-one (i.e. UCCF-029. Concentrations below 50 nM increase the open probability of the channel, favouring the channel transition to the an activated state. Levels above 50 nM determine inhibition of the channel by a reduction of the open time. UCCF-029 does not interfere with binding of ATP) [Ferrera 2007]; treatment of IB3-1 cells with an aminoglycoside, e.g. G-418 or gentamicin, increases levels of W1282X-CFTR mRNA, with increased production of CFTR due to read-through of the W1282X stop mutation and parallel induction of cAMP-dependent Cl- efflux in treated cells [Bajmoczi 2009]
Activators (+) in Homo sapiens: forskolin (lubiprostone and forskolin activate the same pool of apical Cl- channels) [Bijvelds 2009]; lubiprostone (lubiprostone and forskolin activate the same pool of apical Cl- channels, lubiprostone induces the secretory response in intestinal epithelium involving the enzyme. Lubiprostone enhances intestinal Cl- and fluid secretion via prostanoid receptor signaling, triggering activation of CFTR. The EP4-type prostanoid receptor antagonist L-161982 blocks the lubiprostone response. Lubiprostone enhances Cl- secretion across human large and mall intestinal epithelium through a CFTR-dependent pathway) [Bijvelds 2009]; 3-isobutyl-1-methylxanthine [He 2008]; DiBu-cAMP [He 2008]; forskolin [He 2008]; cAMP (stimulates the ion channel function) [Fatehi 2008]; diphosphate (activates the enzyme ion channel) [Fatehi 2008]; KCN (without cAMP stimulation, KCN treatment increases CFTR Cl- conductance by 1.95fold, whereas after cAMP stimulation KCN treatment increases conductance by 13.7fold) [Fatehi 2008]; calnexin (Dependence on calnexin for proper assembly of CFTRs membrane spanning domains exists, also efficient folding of NBD2 is dependent upon calnexin binding to CFTR, but calnexin is not essential for wild-type CFTR or mutant CFTR DELTAF508 degradation) [Rosser 2008]; VRT-532 (i.e. 4-methyl-2-(5-phenyl-1H-pyrazol-3-yl)-phenol, the ATPase activity of the purified and reconstituted mutant DELTAPhe508-CFTR is directly modulated and ATP turnover is decreased by binding of VRT-532, but VRT-532 stimulates channel function of DELTAPhe508-CFTR in cells. VRT-532 binding induces a change in conformational stability of the C-terminal half of DELATPhe508-CFTR) [Wellhauser 2009]; 2-pyrimidin-7,8-benzoflavone (induces significant conformational changes of the isolated NBD1/NBD2 dimer in solution. 2-pyrimidin-7,8-benzoflavone does not modify the ATP binding constant, but reduces the ATP hydrolysis activity of the NBD1/NBD2 mixture. In absence of ATP, the NBD1/NBD2 dimer is disrupted by the compound, but in the presence of 2 mM ATP, the two NBDs keep dimerised, and a major change in the size and the shape of the structure is observed) [Galfre 2012]; curcumin (molecular basis for Fe(III)-independent curcumin potentiation of cystic fibrosis transmembrane conductance regulator activity, overview. Highly conserved aromatic and positively charged residues at the ICL1/ICL4 interface and phosphorylation site S813 are sensitive to curcumin regardless of whether Fe3+ and nucleotide-binding domain 2 are removed. Spontaneous disulfide cross-linking between curcumin-sensitive ICL1 and S795 is observed to be enough to promote channel opening as curcumin does. Curcumin may potentiate CFTR activity not only by removing inhibitory Fe3+ to release the R domain from ICL3 but also by stabilizing the stimulatory R-ICL1/ICL4 interactions) [Wang 2015]
Activators (+) in Homo sapiens: phosphorylation-dependent enzyme activity [Wang 2015]; adenosine 5'-(beta,gamma-imido)triphosphate, AMP-PNP, is a non-hydrolyzable ATP analogue that increases wild-type CFTR current by delaying channel closing and inducing prolonged open bursts [Dong 2015]; phosphatidylserine (the enzyme requires phosphatidylserine for maximum ATPase activity) [Hildebrandt 2017]; the channel activity of both wild type and G551D mutant enzyme is directly stimulated by mechanical perturbation induced by cell swelling at the single-channel, cellular, and tissue levels. The enzyme is also activated by membrane stretch [Xie 2016]; 3-isobutyl-methylxanthine [Wang 2016]; isoproterenol [Wang 2016]; 8-(4-chlorophenylthio)-AMP (the ATPase activity of the enzyme is enhanced in the presence of very low concentrations of 8-(4-chlorophenylthio)-AMP) [Zwick 2016]; the ATPase activity of the enzyme is enhanced by anion channel inhibitors including glibenclamide, glipizide, and CFTRinh-172 [Zwick 2016]
Inhibitors (-) in Homo sapiens: adenylyliminodiphosphate [Weinreich 1999]; ADP [Weinreich 1999]; ATP-P3-[1-(2-nitrophenyl)ethyl]ester [Weinreich 1999]; glibenclamide [Seibert 1999, Galietta 2004, Zwick 2016]; Tolbutamide [Seibert 1999]; Cd2+ [Annereau 2003]; vanadate [Annereau 2003]; GSH [Ketchum 2004]; diphenylamine-2-carboxylate [Kogan 2001, Galietta 2004]; GSH (10 mM, 39% inhibition of wild-type enzyme, 63% inhibition of mutant enzyme R347D) [Kogan 2001]; CFTRinh-172 (inhibits cAMP stimulated but not basal fluid transport) [Fang 2006]; adenylyl-imidodiphosphate (modulation of the on-rate of venom binding for intraburst block) [Fuller 2005]; diphenylamine-2-carboxylate shows no state-dependence of block [Fuller 2005]; vanadate (modulation of the on-rate of venom binding for intraburst block) [Fuller 2005]; venom (from Leirus quinquestriatus hebraeus, reversly inhibits CFTR, when applied to its cytoplasmic surface, preferentially binds to closed CFTR channels, effectiveness of macroscopic inhibition depends on the level of CFTR channel activity, the venom also binds to CFTR during intraburst closings, efficacy of intraburst inhibition at the single-channel level depends on open probability) [Fuller 2005]; 5-nitro-2(3-phenylpropylamino)benzoate [Galietta 2004]; CFTRinh-172 (possibly inhibits CFTR currents by alteration of gating mechanisms) [Galietta 2004]; phosphatidylinositol 4,5-bisphosphate (applied to phosphorylated CTFR may inhibit the CTFR chloride current) [Himmel 2004]; anion binding makes the Cl-channel pore susceptible to inhibitors [Linsdell 2006]; detergent SB-300 (blocks forskolin-stimulated CFTR Cl- secretion by 92.2%) [Fischer 2004]; detergent SB-303 (decreases stimulated CFTR Cl- currents by 98%) [Fischer 2004]; N6-(2-phenylethyl)-ATP (competitive with ATP, binds to ATP-binding pocket 1) [Bompadre 2008]; 2-(pyridin-4-yl)-4H-benzo[h]chromen-4-one (i.e. UCCF-029. Concentrations below 50 nM increase the open probability of the channel, favouring the channel transition to the an activated state. Levels above 50 nM determine inhibition of the channel by a reduction of the open time. UCCF-029 does not interfere with binding of ATP) [Ferrera 2007]; 8-azido-ATP (is retained at nucleotide-binding domain 1, NBD1 at low temperature even in the absence of bivalent cations) [Aleksandrov 2008]; bumetanide (blocks CFTR) [Bijvelds 2009]; CFTRinh172 (blocks CFTR) [Bijvelds 2009]; no inhibition of CFTR by CdCl2 [Bijvelds 2009]; Au(CN)2- (inhibits the ion channel function) [Fatehi 2008]
Inhibitors (-) in Homo sapiens: genistein (bindings of genistein and ATP are competitive) [Huang 2009]; CFTRinh-172 (a specific CFTR inhibitor, inhibits ATPase activity of mutant DELTAPhe508-CFTR) [Wellhauser 2009]; VRT-532 (i.e. 4-methyl-2-(5-phenyl-1H-pyrazol-3-yl)-phenol, the ATPase activity of the purified and reconstituted mutant DELTAPhe508-CFTR is directly modulated and ATP turnover is decreased by binding of VRT-532, but VRT-532 stimulates channel function of DELTAPhe508-CFTR in cells. VRT-532 binding induces a change in conformational stability of the C-terminal half of DELATPhe508-CFTR) [Wellhauser 2009]; 3-[(3-trifluoromethyl)phenyl]-5-[(4-carboxyphenyl)methylene]-2-thioxo-4-thiazolidinone (CFTR(inh)-172, potent CFTR inhibitor, exerts nonspecific effects regarding reactive oxygen species production, mitochondrial failure, and activation of the NF-kappa B signaling pathway, independently of CFTR inhibition) [Kelly 2010]; N-(2-naphthalenyl)-((3,5-dibromo-2,4-dihydroxyphenyl)methylene)glycine hydrazide (GlyH-101, potent CFTR inhibitor, exerts nonspecific effects regarding reactive oxygen species production, mitochondrial failure, and activation of the NF-kappa B signaling pathway, independently of CFTR inhibition) [Kelly 2010]; Fe3+ (binds at the interface of the regulatory (R) domain and intracellular loop (ICL) 3) [Wang 2015]; 2-sulfonatoethyl methanethiosulfonate (enzyme residues A299, R303, N306, S307, F310, and F311 are accessible to intracellular 2-sulfonatoethyl methanethiosulfonate in both the open and closed states) [Zhang 2015]; glibencalmide (an open-channel blocker) [Zhang 2015]; [Au(CN)2]- (a channel-permeant thiol-specific reagent) [Zhang 2015]; P1,P5-di(adenosine-5') pentaphosphate (Ap5A, an adenylate kinase inhibitor that partially inhibits wild-type CFTR, and inhibition can be attenuated by high ATP concentrations) [Dong 2015]; forskolin (abolishes the enzyme activity, which is reversible by DTT) [Gao 2015]; [Au(CN)2]- (reversible blocking effect of [Au(CN)2]- on enzyme CFTR) [Gao 2015]; CFTRinh-172 (specific inhibitor) [Xie 2016]; glybenclamide [Xie 2016]; GlyH-101 (specific inhibitor) [Xie 2016]; 4,4'-diisothiocyano-2,29-stilbenedisulfonic acid and tamoxifen have little effect on enzyme activity [Xie 2016]; 5-[(4-carboxyphenyl)methylene]-2-thioxo-3-[(3-trifluoromethyl)phenyl]4-thiazolidinone [Wang 2016]; Zn2+ (Zn2+ inhibits channel activity in a dose- and Cl--dependent manner. Cl--dependent Zn2+ inhibition is weakened at higher Zn2+ concentrations, Zn2+ affinity is stronger in the resting state than in the activated state, and activation current noises are decreased by external Zn2+ binding) [Wang 2016]
Inhibitors (-) in Homo sapiens: 8-(4-chlorophenylthio)-AMP (the ATPase activity of the enzyme is reduced in the presence of higher concentrations of 8-(4-chlorophenylthio)-AMP) [Zwick 2016]; CFTRinh-172 (i.e., 5-[(4-carboxyphenyl)methylene]-2-thioxo-3-[(3-trifluoromethyl)phenyl]4-thiazolidinone) [Zwick 2016]; glipizide [Zwick 2016]; CL1 peptide (both intrinsic ATPase activity and channel gating are inhibited severely by CL1 peptide) [Ehrhardt 2016]
IC50 in Homo sapiens: 0.0026 mM for CFTRinh-172 (pH 7.5, 37°C, inhibition of ATPase activity of mutant DELTAPhe508-CFTR) [Wellhauser 2009]

References:
[Bradbury 1999] Bradbury, N.A. Intracellular CFTR localization and function (1999), Physiol. Rev., 79, S175-191.
[Sugita 1998] Sugita, M.; Yue, Y.; Foskett, J.K. CFTR Cl- channel and CFTR-associated ATP channel: distinct pores regulated by common gates (1998), EMBO J., 17, 898-908.
[Sheppard 1999] Sheppard, D.N.; Welsh, M.J. Structure and function of the CFTR chloride channel (1999), Physiol. Rev., 79, S23-45.
[Schwiebert 1999] Schwiebert, E.M.; Benos, D.J.; Egan, M.E.; Stutts, M.J.; Guggino, W.B. CFTR is a conductance regulator as well as a chloride channel (1999), Physiol. Rev., 79, S145-166.
[Weinreich 1999] Weinreich, F.; Riordan, J.R.; Nagel, G. Dual effects of ADP and adenylylimidodiphosphate on CFTR channel kinetics show binding to two different nucleotide binding sites (1999), J. Gen. Physiol., 114, 55-70.
[Illek 1998] Illek, B.; Fischer, H.; Machen, T.E. Genetic disorders of membrane transport. II. Regulation of CFTR by small molecules including HCO3 (1998), Am. J. Physiol., 275, G1221-1226.
[Seibert 1999] Seibert, F.S.; Chang, X.B.; Aleksandrov, A.A.; Clarke, D.M.; Hanrahan, J.W.; Riordan, J.R. Influence of phosphorylation by protein kinase A on CFTR at the cell surface and endoplasmic reticulum (1999), Biochim. Biophys. Acta, 1461, 275-283.
[Bear 1997] Bear, C.E.; Li, C.; Galley, K.; Wang, Y.; Garami, E.; Ramjeesingh, M. Coupling of ATP hydrolysis with channel gating by purified, reconstituted CFTR (1997), J. Bioenerg. Biomembr., 29, 465-473.
[Naren 2000] Naren, A.P.; Di, A.; Cormet-Boyaka, E.; Boyaka, P.N.; McGhee, J.R.; Zhou, W.; Akagawa, K.; Fujiwara, T.; Thome, U.; Engelhardt, J.F.; Nelson, D.J.; Kirk, K.L. Syntaxin 1A is expressed in airway epithelial cells, where it modulates CFTR Cl(-) currents (2000), J. Clin. Invest., 105, 377-386.
[Naren 1998] Naren, A.P.; Quick, M.W.; Collawn, J.F.; Nelson, D.J.; Kirk, K.L. Syntaxin 1A inhibits CFTR chloride channels by means of domain-specific protein-protein interactions (1998), Proc. Natl. Acad. Sci. USA, 95, 10972-10977.
[Chen 1996] Chen, M.; Zhang, J.T. Membrane insertion, processing, and topology of cystic fibrosis transmembrane conductance regulator (CFTR) in microsomal membranes (1996), Mol. Membr. Biol., 13, 33-40.
[Tusnady 1997] Tusnady, G.E.; Bakos, E.; Varadi, A.; Sarkadi, B. Membrane topology distinguishes a subfamily of the ATP-binding cassette (ABC) transporters (1997), FEBS Lett., 402, 1-3.
[Price 1996] Price, M.P.; Ishihara, H.; Sheppard, D.N.; Welsh, M.J. Function of Xenopus cystic fibrosis transmembrane conductance regulator (CFTR) Cl- channels and use of human-Xenopus chimeras to investigate the pore properties of CFTR (1996), J. Biol. Chem., 271, 25184-25191.
[Quinton 1992] Quinton, P.M.; Reddy, M.M. Control of CFTR chloride conductance by ATP levels through non-hydrolytic binding (1992), Nature, 360, 79-81.
[Van Kuijck 1996] Van Kuijck, M.A.; van Aubel, R.A.M.H.; Busch, A.E.; Lang, F.; Russell, F.G.M.; Bindels, R.J.M.; van Os, C.H.; Deen, P.M.T. Molecular cloning and expression of a cyclic AMP-activated chloride conductance regulator: a novel ATP binding cassette transporter (1996), Proc. Natl. Acad. Sci. USA, 93, 5401-5406.
[Kleizen 2000] Kleizen, B.; Braakman, I.; de Jonge, H.R. Regulated trafficking of the CFTR chloride channel (2000), Eur. J. Cell Biol., 79, 544-556.
[Annereau 2003] Annereau, J.P.; Ko, Y.H.; Pedersen, P.L. Cystic fibrosis transmembrane conductance regulator: the NBF1+R (nucleotide-binding fold 1 and regulatory domain) segment acting alone catalyses a Co2+/Mn2+/Mg2+-ATPase activity markedly inhibited by both Cd2+ and the transition-state analogue orthovanadate (2003), Biochem. J., 371, 451-462.
[Howell 2004] Howell, L.D.; Borchardt, R.; Kole, J.; Kaz, A.M.; Randak, C.; Cohn, J.A. Protein kinase A regulates ATP hydrolysis and dimerization by a CFTR (cystic fibrosis transmembrane conductance regulator) domain (2004), Biochem. J., 378, 151-159.
[Ramjeesingh 2001] Ramjeesingh, M.; Li, C.; Kogan, I.; Wang, Y.; Huan, L.J.; Bear, C.E. A monomer is the minimum functional unit required for channel and ATPase activity of the cystic fibrosis transmembrane conductance regulator (2001), Biochemistry, 40, 10700-10706.
[Ketchum 2004] Ketchum, C.J.; Rajendrakumar, G.V.; Maloney, P.C. Characterization of the adenosinetriphosphatase and transport activities of purified cystic fibrosis transmembrane conductance regulator (2004), Biochemistry, 43, 1045-1053.
[Kogan 2001] Kogan, I.; Ramjeesingh, M.; Huan, L.J.; Wang, Y.; Bear, C.E. Perturbation of the pore of the cystic fibrosis transmembrane conductance regulator (CFTR) inhibits its ATPase activity (2001), J. Biol. Chem., 276, 11575-11581.
[Vergani 2003] Vergani, P.; Nairn, A.C.; Gadsby, D.C. On the mechanism of MgATP-dependent gating of CFTR Cl- channels (2003), J. Gen. Physiol., 121, 17-36.
[Fang 2006] Fang, X.; Song, Y.; Hirsch, J.; Galietta, L.J.; Pedemonte, N.; Zemans, R.L.; Dolganov, G.; Verkman, A.S.; Matthay, M.A. Contribution of CFTR to apical-basolateral fluid transport in cultured human alveolar epithelial type II cells (2006), Am. J. Physiol. Lung Cell Mol. Physiol., 290, L242-L249.
[Fuller 2005] Fuller, M.D.; Zhang, Z.R.; Cui, G.; McCarty, N.A. The block of CFTR by scorpion venom is state-dependent (2005), Biophys. J., 89, 3960-3975.
[Galietta 2004] Galietta, L.J.; Moran, O. Identification of CFTR activators and inhibitors: chance or design? (2004), Curr. Opin. Pharmacol., 4, 497-503.
[Himmel 2004] Himmel, B.; Nagel, G. Protein kinase-independent activation of CFTR by phosphatidylinositol phosphates (2004), EMBO Rep., 5, 85-90.
[Linsdell 2006] Linsdell, P. Mechanism of chloride permeation in the cystic fibrosis transmembrane conductance regulator chloride channel (2006), Exp. Physiol., 91, 123-129.
[Yan 2004] Yan, W.; Samaha, F.F.; Ramkumar, M.; Kleyman, T.R.; Rubenstein, R.C. Cystic fibrosis transmembrane conductance regulator differentially regulates human and mouse epithelial sodium channels in Xenopus oocytes (2004), J. Biol. Chem., 279, 23183-23192.
[Rosenberg 2004] Rosenberg, M.F.; Kamis, A.B.; Aleksandrov, L.A.; Ford, R.C.; Riordan, J.R. Purification and crystallization of the cystic fibrosis transmembrane conductance regulator (CFTR) (2004), J. Biol. Chem., 279, 39051-39057.
[Fischer 2004] Fischer, H.; Machen, T.E.; Widdicombe, J.H.; Carlson, T.J.; King, S.R.; Chow, J.W.; Illek, B. A novel extract SB-300 from the stem bark latex of Croton lechleri inhibits CFTR-mediated chloride secretion in human colonic epithelial cells (2004), J. Ethnopharmacol., 93, 351-357.
[Csanady 2005b] Csanady, L.; Chan, K.W.; Nairn, A.C.; Gadsby, D.C. Functional roles of nonconserved structural segments in CFTRs NH2-terminal nucleotide binding domain (2005), J. Gen. Physiol., 125, 43-55.
[Ramjeesingh 2008] Ramjeesingh, M.; Ugwu, F.; Stratford, F.L.; Huan, L.J.; Li, C.; Bear, C.E. The intact CFTR protein mediates ATPase rather than adenylate kinase activity (2008), Biochem. J., 412, 315-321.
[Mense 2006] Mense, M.; Vergani, P.; White, D.M.; Altberg, G.; Nairn, A.C.; Gadsby, D.C. In vivo phosphorylation of CFTR promotes formation of a nucleotide-binding domain heterodimer (2006), EMBO J., 25, 4728-4739.
[Beck 2008] Beck, E.J.; Yang, Y.; Yaemsiri, S.; Raghuram, V. Conformational changes in a pore-lining helix coupled to cystic fibrosis transmembrane conductance regulator channel gating (2008), J. Biol. Chem., 283, 4957-4966.
[Bompadre 2008] Bompadre, S.G.; Li, M.; Hwang, T.C. Mechanism of G551D-CFTR (cystic fibrosis transmembrane conductance regulator) potentiation by a high affinity ATP analog (2008), J. Biol. Chem., 283, 5364-5369.
[Ferrera 2007] Ferrera, L.; Pincin, C.; Moran, O. Characterization of a 7,8-benzoflavone double effect on CFTR Cl(-) channel activity (2007), J. Membr. Biol., 220, 1-9.
[Bajmoczi 2009] Bajmoczi, M.; Gadjeva, M.; Alper, S.L.; Pier, G.; Golan, D.E. Cystic fibrosis transmembrane conductance regulator and caveolin-1 regulate epithelial cell internalization of Pseudomonas aeruginosa (2009), Am. J. Physiol. Cell Physiol., 297, C263-C277.
[Aleksandrov 2008] Aleksandrov, L.; Aleksandrov, A.; Riordan, J.R. Mg2+-dependent ATP occlusion at the first nucleotide-binding domain (NBD1) of CFTR does not require the second (NBD2) (2008), Biochem. J., 416, 129-136.
[Sun 2008] Sun, F.; Mi, Z.; Condliffe, S.B.; Bertrand, C.A.; Gong, X.; Lu, X.; Zhang, R.; Latoche, J.D.; Pilewski, J.M.; Robbins, P.D.; Frizzell, R.A. Chaperone displacement from mutant cystic fibrosis transmembrane conductance regulator restores its function in human airway epithelia (2008), FASEB J., 22, 3255-3263.
[Bijvelds 2009] Bijvelds, M.J.; Bot, A.G.; Escher, J.C.; de Jonge, H.R. Activation of intestinal Cl- secretion by lubiprostone requires the cystic fibrosis transmembrane conductance regulator (2009), Gastroenterology, 137, 976-985.
[He 2008] He, L.; Aleksandrov, A.A.; Serohijos, A.W.; Hegedus, T.; Aleksandrov, L.A.; Cui, L.; Dokholyan, N.V.; Riordan, J.R. Multiple membrane-cytoplasmic domain contacts in the cystic fibrosis transmembrane conductance regulator (CFTR) mediate regulation of channel gating (2008), J. Biol. Chem., 283, 26383-26390.
[Mio 2008] Mio, K.; Ogura, T.; Mio, M.; Shimizu, H.; Hwang, T.C.; Sato, C.; Sohma, Y. Three-dimensional reconstruction of human cystic fibrosis transmembrane conductance regulator chloride channel revealed an ellipsoidal structure with orifices beneath the putative transmembrane domain (2008), J. Biol. Chem., 283, 30300-30310.
[Fatehi 2008] Fatehi, M.; Linsdell, P. State-dependent access of anions to the cystic fibrosis transmembrane conductance regulator chloride channel pore (2008), J. Biol. Chem., 283, 6102-6109.
[Segal 2008] Segal, I.; Yaakov, Y.; Adler, S.N.; Blau, H.; Broide, E.; Santo, M.; Yahav, Y.; Klar, A.; Lerner, A.; Aviram, M.; Ellis, I.; Mountford, R.; Shteyer, E.; Kerem, E.; Wilschanski, M. Cystic fibrosis transmembrane conductance regulator ion channel function testing in recurrent acute pancreatitis (2008), J. Clin. Gastroenterol., 42, 810-814.
[Wang 2009] Wang, X.; Bompadre, S.G.; Li, M.; Hwang, T.C. Mutations at the signature sequence of CFTR create a Cd(2+)-gated chloride channel (2009), J. Gen. Physiol., 133, 69-77.
[Huang 2009] Huang, S.Y.; Bolser, D.; Liu, H.Y.; Hwang, T.C.; Zou, X. Molecular modeling of the heterodimer of human CFTRs nucleotide-binding domains using a protein-protein docking approach (2009), J. Mol. Graph. Model., 27, 822-828.
[Hwang 2009] Hwang, T.C.; Sheppard, D.N. Gating of the CFTR Cl- channel by ATP-driven nucleotide-binding domain dimerisation (2009), J. Physiol., 587, 2151-2161.
[Rosser 2008] Rosser, M.F.; Grove, D.E.; Chen, L.; Cyr, D.M. Assembly and misassembly of cystic fibrosis transmembrane conductance regulator: folding defects caused by deletion of F508 occur before and after the calnexin-dependent association of membrane spanning domain (MSD) 1 and MSD2 (2008), Mol. Biol. Cell, 19, 4570-4579.
[Wellhauser 2009] Wellhauser, L.; Chiaw, P.K.; Pasyk, S.; Li, C.; Ramjeesingh, M.; Bear, C.E. A small-molecule modulator interacts directly with DELTAPhe508-CFTR to modify its ATPase activity and conformational stability (2009), Mol. Pharmacol., 75, 1430-1438.
[Muallem 2009] Muallem, D.; Vergani, P. Review. ATP hydrolysis-driven gating in cystic fibrosis transmembrane conductance regulator (2009), Philos. Trans. R. Soc. Lond. B Biol. Sci., 364, 247-255.
[Jordan 2008] Jordan, I.K.; Kota, K.C.; Cui, G.; Thompson, C.H.; McCarty, N.A. Evolutionary and functional divergence between the cystic fibrosis transmembrane conductance regulator and related ATP-binding cassette transporters (2008), Proc. Natl. Acad. Sci. USA, 105, 18865-18870.
[Kelly 2010] Kelly, M.; Trudel, S.; Brouillard, F.; Bouillaud, F.; Colas, J.; Nguyen-Khoa, T.; Ollero, M.; Edelman, A.; Fritsch, J. Cystic fibrosis transmembrane regulator inhibitors CFTR(inh)-172 and GlyH-101 target mitochondrial functions, independently of chloride channel inhibition (2010), J. Pharmacol. Exp. Ther., 333, 60-69.
[Galfre 2012] Galfre, E.; Galeno, L.; Moran, O. A potentiator induces conformational changes on the recombinant CFTR nucleotide binding domains in solution (2012), Cell. Mol. Life Sci., 69, 3701-3713.
[Shimizu 2010] Shimizu, H.; Yu, Y.C.; Kono, K.; Kubota, T.; Yasui, M.; Li, M.; Hwang, T.C.; Sohma, Y. A stable ATP binding to the nucleotide binding domain is important for reliable gating cycle in an ABC transporter CFTR (2010), J. Physiol. Sci., 60, 353-362.
[Wang 2015] Wang, G. Molecular basis for Fe(III)-independent curcumin potentiation of cystic fibrosis transmembrane conductance regulator activity (2015), Biochemistry, 54, 2828-2840.
[Zhang 2015] Zhang, J.; Hwang, T.C. The fifth transmembrane segment of cystic fibrosis transmembrane conductance regulator contributes to its anion permeation pathway (2015), Biochemistry, 54, 3839-3850.
[Randak 2013] Randak, C.O.; Dong, Q.; Ver Heul, A.R.; Elcock, A.H.; Welsh, M.J. ATP and AMP mutually influence their interaction with the ATP-binding cassette (ABC) adenylate kinase cystic fibrosis transmembrane conductance regulator (CFTR) at separate binding sites (2013), J. Biol. Chem., 288, 27692-27701.
[Wei 2014] Wei, S.; Roessler, B.C.; Chauvet, S.; Guo, J.; Hartman, J.L.; Kirk, K.L. Conserved allosteric hot spots in the transmembrane domains of cystic fibrosis transmembrane conductance regulator (CFTR) channels and multidrug resistance protein (MRP) pumps (2014), J. Biol. Chem., 289, 19942-19957.
[Dong 2015] Dong, Q.; Ernst, S.E.; Ostedgaard, L.S.; Shah, V.S.; Ver Heul, A.R.; Welsh, M.J.; Randak, C.O. Mutating the conserved Q-loop glutamine 1291 selectively disrupts adenylate kinase-dependent channel gating of the ATP-binding cassette (ABC) adenylate kinase cystic fibrosis transmembrane conductance regulator (CFTR) and reduces channel function in prima (2015), J. Biol. Chem., 290, 14140-14153.
[Lin 2014] Lin, W.Y.; Jih, K.Y.; Hwang, T.C. A single amino acid substitution in CFTR converts ATP to an inhibitory ligand (2014), J. Gen. Physiol., 144, 311-320.
[Gao 2015] Gao, X.; Hwang, T.C. Localizing a gate in CFTR (2015), Proc. Natl. Acad. Sci. USA, 112, 2461-2466.
[Hildebrandt 2017] Hildebrandt, E.; Khazanov, N.; Kappes, J.C.; Dai, Q.; Senderowitz, H.; Urbatsch, I.L. Specific stabilization of CFTR by phosphatidylserine (2017), Biochim. Biophys. Acta, 1859, 289-293 .
[Xie 2016] Xie, C.; Cao, X.; Chen, X.; Wang, D.; Zhang, W.K.; Sun, Y.; Hu, W.; Zhou, Z.; Wang, Y.; Huang, P. Mechanosensitivity of wild-type and G551D cystic fibrosis transmembrane conductance regulator (CFTR) controls regulatory volume decrease in simple epithelia (2016), FASEB J., 30, 1579-1589 .
[Wang 2016] Wang, G.; Linsley, R.; Norimatsu, Y. External Zn2+ binding to cysteine-substituted cystic fibrosis transmembrane conductance regulator constructs regulates channel gating and curcumin potentiation (2016), FEBS J., 283, 2458-2475 .
[Zwick 2016] Zwick, M.; Esposito, C.; Hellstern, M.; Seelig, A. How phosphorylation and ATPase activity regulate anion flux though the cystic fibrosis transmembrane conductance regulator (CFTR) (2016), J. Biol. Chem., 291, 14483-14498 .
[Ehrhardt 2016] Ehrhardt, A.; Chung, W.J.; Pyle, L.C.; Wang, W.; Nowotarski, K.; Mulvihill, C.M.; Ramjeesingh, M.; Hong, J.; Velu, S.E.; Lewis, H.A.; Atwell, S.; Aller, S.; Bear, C.E.; Lukacs, G.L.; Kirk, K.L.; Sorscher, E.J. Channel gating regulation by the cystic fibrosis transmembrane conductance regulator (CFTR) first cytosolic loop (2016), J. Biol. Chem., 291, 1854-1865 .
[Wang 2018] Wang, C.; Aleksandrov, A.A.; Yang, Z.; Forouhar, F.; Proctor, E.A.; Kota, P.; An, J.; Kaplan, A.; Khazanov, N.; Boel, G.; Stockwell, B.R.; Senderowitz, H.; Dokholyan, N.V.; Riordan, J.R.; Brouillette, C.G.; Hunt, J.F. Ligand binding to a remote site thermodynamically corrects the F508del mutation in the human cystic fibrosis transmembrane conductance regulator (2018), J. Biol. Chem., 293, 17685-17704 .